Benzene (part 1 of 2)
Mus musculus, Comparative Toxicogenomics Database, MeSH D001554

Benzene results in increased expression of mRNA:
- Mir1191b, Mir1193, Mir190a, Mir190b, Mir1930, Mir199b, Mir204, Mir212, Mir23a, Mir3086, Mir3092, Mir3103, Mir351, Mir380, Mir383, Mir455, Mir463, Mir491, Mir494, Mir503, Mir5622, Mir672, Mir7083, Mir7212, Mir7236, MIR743A, Mir743b, Mir7647, Mir7687, Mir877 (PMID 32105654)
- Aldh3a1, Aldh3b2, Alox5ap, Apoa4, Calm4, Calml3, Chil4, Ect2, Fbp2, Fcgr1, Gucy1b1, Il1b, Il36a, Il36b, Il36rn, Map2k6, Nlrp10, Nr4a1, Pglyrp4, Pla2g4e, Pla2g4f, Pla2g7, Ptk6, Slpi, Tbxas1, Tlr2 (PMID 34624356)
- Adipoq, Ahcy, Anxa3, Ccnf, Cfp, Cxcl12, F5, Fgfr2, Gja1, H2ax, Hint1, Hp, Igtp, Iigp1, Kifc1, Lmo1, Lpl, Lyz2, Macroh2a3, Nbn, Phlda3, Pvt1, Sox18, Stat1, Strap (PMID 15120971)
- Acot1, Acvrl1, Casp4, Cyp2e1, Cyp7b1, Dmtf1, Fabp4, Fos, Fosl2, Klk1b9, Limk1, Ltbr, Mpo, Nsg1, Phc1, Pik3cd, Plk2, Rab17, Sptbn2, Tsc2, Vdr, Wee1, Wnt1, Zmat3 (PMID 12928149)
- Ak4, As3mt, Cartpt, Cdk14, Cyb561, Erich2, Fgf2, Ice2, Ikzf4, Mttp, Nt5c1a, Odad4, Odf2, Or52b1, P4ha3, Stk3, Stxbp4, Tex16, Tmem176a, Tmem185b, Ucp2, Wdr90 (PMID 37084897)
- Alkbh5, Casp3, Casp7, Casp9, Hmox1, Nfe2l2, Sod2 (PMID 36306860)
- Ddit3, Gck, Ikbkb, Ikbke, Il6, Pck1, Tnf (PMID 33502539)
- Bax, Ccng1, Cdkn1a, Gadd45a, Mdm2, Trp53 (PMID 11896287)
- Cdkn1c, Hsf1, Il2, Myc, Nfkbia (PMID 15050406)
- Baz1b, Crnkl1, Eme1, Spart (PMID 20018183)
- Cybb, Fth1, Ptgs2 (PMID 35661779)
- Rad51, Xpc, Xrcc5 (PMID 15342939)
- Ccl3, Socs1 (PMID 30346588)
- Ces1g, Ephx1 (PMID 17311802)
- Gsta, Gstm4 (PMID 30567741)
- Bcat1 (PMID 38866309)
- Epor (PMID 27339418)
- Tgfb1 (PMID 34673135)

Benzene results in decreased expression of mRNA:
- Adgrg3, Alas2, Blcap, Btg2, Cavin1, Ccl3, Ccl4, Cd53, Chkb, Ctla2a, Ctla2b, Dhx9, Dnajb2, Dusp2, Egr1, Egr2, Eif1, Eif4a2, Gabarapl1, Gadd45a, Gadd45b, Gata6, H1f2, H2ac19, H2bc14, H3f3b, Ier2, Ifrd1, Igll1, Il17ra, Irf1, Jun, Ltb, Mpl, Nr4a1, Patj, Pax6, Pfdn2, Rag1, Rgs2, Runx2, Satb1, Socs3, Srgn, Srsf5, St6galnac5, Stx3, Tgif1, Tsc22d1, Tssc4, Zfand5, Zfp125 (PMID 15120971)
- Mir144, MIR146A, Mir16-2, Mir187, Mir191, Mir195a, Mir19a, Mir203, Mir205, Mir219a-2, Mir221, Mir224, Mir302c, Mir3061, Mir3102, Mir323, Mir324, Mir34a, Mir34b, Mir376b, Mir467c, Mir494, Mir501, Mir542, Mir6944, Mir7021, Mir7025, MIR743A, Mir874, Mir98 (PMID 32105654)
- Adra1b, Bcl2l2, C1ql1, Caln1, Chat, Cntnap1, Ebf1, Ebf2, Elovl2, Fam168b, Fgf9, Frmpd1, Gal3st3, Hapln1, Hmbox1, Kcnk9, Mab21l1, Neu4, Ptgis, Rtca, Scn1a, Sertm2, Slc6a6, Tafa2, Tmem44, Trpc3, Tsc22d2, Vwf (PMID 37084897)
- Bcl6, Bpifb1, Chrna4, Cyp17a1, Cyp1a1, Cyp2a4, Cyp2b9, Cyp2t4, Jchain, Pgam2, Snai2, Tbxa2r (PMID 34624356)
- Atrx, Cdkn1b, Cryl1, Kdm2a, Lmnb1, Rb1cc1, Sltm, Smc2 (PMID 20018183)
- Cebpa, Cpt1a, Cxcl12, Igf2bp1, Pf4, Ppbp (PMID 38866309)
- Rad51, Rad52, Xrcc4, Xrcc5, Xrcc6 (PMID 35963423)
- Mettl3, Sycp1, Sycp3, Ythdc2 (PMID 36306860)
- Gclc, Gpx4, Slc7a11 (PMID 35661779)
- Acsm1, Nqo1 (PMID 17311802)
- Mir451a, Mir486 (PMID 28733890)
- Pcna, Rpl36 (PMID 38367942)
- Ccr7 (PMID 12928149)
- Tug1 (PMID 39357595)

Benzene results in increased expression of protein:
- Cybb, Fth1, Ftl1, Tfrc (PMID 35661779)
- Adgre1, Keap1, Rela (PMID 36306860)
- Foxp3, Il10 (PMID 34673135)
- Myb, Pim1 (PMID 18281070)
- Aif1 (PMID 37084897)
- Cdkn1a (PMID 11274754)
- Cyp2e1 (PMID 12388843)
- Il3ra (PMID 27339418)
- Mecom (PMID 35092719)
- Trp53 (PMID 17162533)
- Zmat3 (PMID 38914192)

Benzene results in decreased expression of protein:
- Agrp, Gjb6, Pomc (PMID 37084897)
- Cd4, Cd9, Il17a (PMID 34673135)
- Gpx4, Slc7a11 (PMID 35661779)
- Axin1 (PMID 30567741)
- Il6 (PMID 34624356)
- Nfkbia (PMID 19812361)
- Pcna (PMID 17661222)
- Xrcc4 (PMID 35963423)

Benzene results in increased expression of:
- Dmtf1, Dnajc3, Fos, Phc1, Pik3cd, Plk2, Rab17, Wee1, Wnt1 (PMID 15935813)

Benzene results in increased activity of protein:
- Casp3 (PMID 27339418)
- Nqo1 (PMID 20079720)
- Tert (PMID 19080380)

Benzene metabolite results in increased expression of mRNA:
- Cyp4f18, Prkdc (PMID 23940708)
- Il12b (PMID 15894107)

Benzene results in decreased expression of:
- Ccnd1, Ccr7 (PMID 15935813)

Benzene results in decreased secretion of protein:
- Csf2, Il3 (PMID 27339418)

Benzene results in decreased activity of protein:
- Cyp2e1 (PMID 8751834)
- Il2 (PMID 1650334)

Benzene results in increased phosphorylation of protein:
- H2ax (PMID 35963423)
- Pim1 (PMID 18281070)

Benzene results in decreased phosphorylation of protein:
- Irs2, Rela (PMID 30346588)

Benzene affects the expression of mRNA:
- Bcl2 (PMID 11896287)

Benzene results in increased cleavage of protein:
- Casp9 (PMID 36306860)

Benzene results in increased susceptibility to protein:
- Csf2 (PMID 8193360)

Benzene affects the expression of protein:
- Dkk1 (PMID 30567741)

Benzene results in increased mutagenesis of gene:
- Hprt1 (PMID 20035728)

Benzene results in decreased cleavage of protein:
- Il1a (PMID 9118901)

Benzene affects the localization of protein:
- Nfe2l2 (PMID 35661779)

Benzene metabolite results in decreased degradation of protein:
- Nfkbib (PMID 15894107)

Interactions in context:
- TRP53 protein affects the reaction [Benzene results in increased expression of ACOT1 mRNA] (PMID 12928149)
- AHR protein affects the reaction [Benzene results in increased expression of CDKN1A protein] (PMID 12388843)
- AHR protein affects the reaction [Benzene results in increased expression of CYP2E1 protein] (PMID 12388843)
- AHR results in increased susceptibility to Benzene (PMID 18514254)
- [Benzene co-treated with TXN protein] results in decreased expression of AHR mRNA (PMID 17157166)
- Benzene inhibits the reaction [INS results in increased phosphorylation of AKT1 protein] (PMID 30346588)
- TRP53 protein affects the reaction [Benzene results in increased expression of BAX mRNA] (PMID 11896287)
- IGF2BP1 protein inhibits the reaction [Benzene results in increased expression of BCAT1 mRNA] (PMID 38866309)
- TRP53 protein affects the reaction [Benzene results in increased expression of BCL2 mRNA] (PMID 11896287)
- [Benzene co-treated with Formaldehyde] results in increased activity of CASP3 protein (PMID 27339418)
- shikonin inhibits the reaction [Benzene results in increased expression of CASP3 mRNA] (PMID 36306860)
- TRP53 protein affects the reaction [Benzene results in increased expression of CASP4 mRNA] (PMID 12928149)
- shikonin inhibits the reaction [Benzene results in increased expression of CASP7 mRNA] (PMID 36306860)
- shikonin inhibits the reaction [Benzene results in increased cleavage of CASP9 protein] (PMID 36306860)
- shikonin inhibits the reaction [Benzene results in increased expression of CASP9 mRNA] (PMID 36306860)
- CAT protein inhibits the reaction [Benzene results in decreased expression of NFKBIA protein] (PMID 19812361)
- CAT protein inhibits the reaction [Benzene results in increased abundance of Reactive Oxygen Species] (PMID 19812361)
- TRP53 protein promotes the reaction [Benzene results in decreased expression of CCNB1] (PMID 15935813)
- TRP53 protein promotes the reaction [Benzene results in decreased expression of CCND3] (PMID 15935813)
- TRP53 protein affects the reaction [Benzene results in increased expression of CCNG1 mRNA] (PMID 12928149)
- TRP53 protein affects the reaction [Benzene results in decreased expression of CCR7 mRNA] (PMID 12928149)
- TRP53 protein promotes the reaction [Benzene results in decreased expression of CCR7] (PMID 15935813)
- EPHX1 protein affects the reaction [Benzene results in increased expression of CDKN1A mRNA] (PMID 12655032)
- TRP53 protein affects the reaction [Benzene results in increased expression of CDKN1A mRNA] (PMID 11896287, 12857942)
- TRP53 protein affects the reaction [Benzene results in increased expression of CDKN1A protein] (PMID 11274754)
- TXN protein inhibits the reaction [Benzene results in increased expression of CDKN1A mRNA] (PMID 17157166)
- IGF2BP1 protein inhibits the reaction [Benzene results in decreased expression of CEBPA mRNA] (PMID 38866309)
- IGF2BP1 protein inhibits the reaction [Benzene results in decreased expression of CPT1A mRNA] (PMID 38866309)
- Benzene promotes the reaction [[CSF1 protein co-treated with Lipopolysaccharides] results in increased expression of NOS2 mRNA] (PMID 8193360)
- [Benzene promotes the reaction [[CSF1 protein co-treated with Lipopolysaccharides] results in increased expression of NOS2 mRNA]] which results in increased chemical synthesis of Nitric Oxide (PMID 8193360)
- CSF1 protein promotes the reaction [Benzene results in increased secretion of TNF protein] (PMID 1561635)
- [Benzene co-treated with Enzyme Inhibitors] promotes the reaction [[Lipopolysaccharides co-treated with CSF2 protein] results in increased chemical synthesis of Nitric Oxide] (PMID 8193360)
- Benzene promotes the reaction [[CSF2 protein co-treated with Lipopolysaccharides] results in increased abundance of Nitric Oxide] (PMID 7884313)
- Benzene promotes the reaction [[Lipopolysaccharides co-treated with CSF2 protein] results in increased chemical synthesis of Nitric Oxide] (PMID 8193360)
- Benzene promotes the reaction [[[Lipopolysaccharides co-treated with IFNG protein] co-treated with CSF2 protein] results in increased chemical synthesis of Nitric Oxide] (PMID 8193360)
- [Formaldehyde co-treated with Benzene] results in decreased secretion of CSF2 protein (PMID 27339418)
- [Benzene co-treated with Formaldehyde] results in decreased expression of CSF2RA protein (PMID 27339418)
- Benzene results in increased expression of and results in decreased phosphorylation of CTNNB1 protein (PMID 30567741)
- PPP2R1A protein affects the reaction [Benzene results in increased expression of and results in decreased phosphorylation of CTNNB1 protein] (PMID 30567741)
- IGF2BP1 protein inhibits the reaction [Benzene results in decreased expression of CXCL12 mRNA] (PMID 38866309)
- [Formaldehyde co-treated with Benzene co-treated with Toluene co-treated with Xylenes] results in increased expression of CXCL15 protein (PMID 24733833)
- [Deferoxamine co-treated with Benzene] results in increased expression of CYBB protein (PMID 35661779)
- Deferoxamine inhibits the reaction [Benzene results in increased expression of CYBB mRNA] (PMID 35661779)
- [ferrostatin-1 co-treated with Benzene] results in increased expression of CYBB protein (PMID 35661779)
- ferrostatin-1 inhibits the reaction [Benzene results in increased expression of CYBB mRNA] (PMID 35661779)
- [Acetone results in increased activity of CYP2E1 protein] which results in increased oxidation of Benzene (PMID 8560479)
- [Benzene results in increased activity of CYP2E1 protein] which results in increased metabolism of 2-dichlorobenzene (PMID 9817075)
- CYP2E1 protein affects the susceptibility to Benzene (PMID 8560479)
- CYP2E1 protein results in increased hydroxylation of Benzene (PMID 11718959, 14718178)
- CYP2E1 protein results in increased metabolism of Benzene (PMID 11376689, 8461037)
- CYP2E1 protein results in increased oxidation of Benzene (PMID 8560479)
- CYP2E1 protein results in increased susceptibility to Benzene (PMID 8917693)
- dihydroxyethyldithiocarbamate inhibits the reaction [[Benzene results in increased activity of CYP2E1 protein] which results in increased metabolism of 2-dichlorobenzene] (PMID 9817075)
- [Ditiocarb results in decreased activity of CYP2E1 protein] which results in decreased oxidation of Benzene (PMID 8560479)
- PPP2R1A protein affects the reaction [Benzene results in increased expression of CYP2E1 mRNA] (PMID 30567741)
- PPP2R1A protein affects the reaction [Benzene results in increased expression of CYP2E1 protein] (PMID 30567741)
- [Toluene co-treated with Benzene] results in increased activity of CYP2E1 protein (PMID 18455711)
- CYP2F2 protein results in increased hydroxylation of Benzene (PMID 11718959, 14718178)
- TRP53 protein affects the reaction [Benzene results in increased expression of CYP7B1 mRNA] (PMID 12928149)
- TRP53 protein inhibits the reaction [Benzene results in increased expression of DMTF1] (PMID 15935813)
- TRP53 protein promotes the reaction [Benzene results in increased expression of DNAJC3] (PMID 15935813)
- EPHX1 protein affects the susceptibility to Benzene (PMID 12655032)
- Benzene inhibits the reaction [Formaldehyde results in increased expression of EPO mRNA] (PMID 28373009)
- [Benzene co-treated with Formaldehyde] results in decreased expression of EPOR protein (PMID 27339418)
- [Formaldehyde co-treated with Benzene] results in increased expression of EPOR mRNA (PMID 27339418)
- TRP53 protein affects the reaction [Benzene results in increased expression of FABP4 mRNA] (PMID 12928149)
- TRP53 protein promotes the reaction [Benzene results in increased expression of FOS] (PMID 15935813)
- Deferoxamine inhibits the reaction [Benzene results in increased expression of FTH1 mRNA] (PMID 35661779)
- ferrostatin-1 inhibits the reaction [Benzene results in increased expression of FTH1 mRNA] (PMID 35661779)
- ferrostatin-1 inhibits the reaction [Benzene results in increased expression of FTH1 protein] (PMID 35661779)
- Deferoxamine inhibits the reaction [Benzene results in increased expression of FTL1 protein] (PMID 35661779)
- ferrostatin-1 inhibits the reaction [Benzene results in increased expression of FTL1 protein] (PMID 35661779)
- TRP53 protein affects the reaction [Benzene results in increased expression of GADD45A mRNA] (PMID 11896287)
- Deferoxamine inhibits the reaction [Benzene results in decreased expression of GCLC mRNA] (PMID 35661779)
- ferrostatin-1 inhibits the reaction [Benzene results in decreased expression of GCLC mRNA] (PMID 35661779)
- GJB1 protein affects the susceptibility to Benzene (PMID 14698565)
- Deferoxamine inhibits the reaction [Benzene results in decreased expression of GPX4 mRNA] (PMID 35661779)
- Deferoxamine inhibits the reaction [Benzene results in decreased expression of GPX4 protein] (PMID 35661779)
- ferrostatin-1 inhibits the reaction [Benzene results in decreased expression of GPX4 mRNA] (PMID 35661779)
- ferrostatin-1 inhibits the reaction [Benzene results in decreased expression of GPX4 protein] (PMID 35661779)
- Benzene affects the expression of and results in increased phosphorylation of GSK3B protein (PMID 30567741)
- Benzene promotes the reaction [IFNG protein results in increased chemical synthesis of Nitric Oxide] (PMID 8193360)
- Benzene promotes the reaction [[Lipopolysaccharides co-treated with IFNG protein] results in increased chemical synthesis of Nitric Oxide] (PMID 8193360)
- [Formaldehyde co-treated with Benzene co-treated with Toluene co-treated with Xylenes] results in decreased expression of IFNG (PMID 22863854)
- IFNG protein promotes the reaction [[Lipopolysaccharides co-treated with Benzene] results in increased abundance of Nitric Oxide] (PMID 7884313)
- IGF2BP1 inhibits the reaction [Benzene results in decreased expression of PCNA mRNA] (PMID 38367942)
- IGF2BP1 inhibits the reaction [Benzene results in decreased expression of RPL36 mRNA] (PMID 38367942)
- IGF2BP1 protein inhibits the reaction [Benzene results in decreased expression of PF4 mRNA] (PMID 38866309)
- IGF2BP1 protein inhibits the reaction [Benzene results in decreased expression of PPBP mRNA] (PMID 38866309)
- IGF2BP1 results in decreased susceptibility to Benzene (PMID 38367942)
- Benzene inhibits the reaction [Lipopolysaccharides results in increased expression of IL10 protein] (PMID 34624356)
- [Valproic Acid co-treated with coenzyme Q10] inhibits the reaction [Benzene results in increased expression of IL10 protein] (PMID 35090963)
- Benzene metabolite inhibits the reaction [Lipopolysaccharides results in increased expression of IL12B mRNA] (PMID 15894107)
- Benzene inhibits the reaction [Lipopolysaccharides results in increased cleavage of IL1A protein] (PMID 1868253)
- IL1A protein results in decreased susceptibility to Benzene (PMID 1868253)
- Indomethacin inhibits the reaction [Benzene inhibits the reaction [Lipopolysaccharides results in increased cleavage of IL1A protein]] (PMID 1868253)
- shikonin inhibits the reaction [Benzene results in increased expression of IL1B mRNA] (PMID 36306860)
- [Formaldehyde co-treated with Benzene] results in decreased secretion of IL3 protein (PMID 27339418)
- [Formaldehyde co-treated with Benzene] results in increased expression of IL3RA protein (PMID 27339418)
- [Formaldehyde co-treated with Benzene co-treated with Toluene co-treated with Xylenes] affects the expression of IL6 (PMID 22863854)
- tempol inhibits the reaction [Benzene results in decreased phosphorylation of IRS2 protein] (PMID 30346588)
- TRP53 protein affects the reaction [Benzene results in increased expression of KLK1B9 mRNA] (PMID 12928149)
- KRAS gene polymorphism results in increased susceptibility to Benzene (PMID 12807761)
- TRP53 protein inhibits the reaction [Benzene results in increased expression of KSR1] (PMID 15935813)
- Benzene inhibits the reaction [LEP protein results in increased phosphorylation of STAT3 protein] (PMID 37084897)
- TRP53 protein affects the reaction [Benzene results in increased expression of LIMK1 mRNA] (PMID 12928149)
- TRP53 protein inhibits the reaction [Benzene results in increased expression of MAPK9] (PMID 15935813)
- TRP53 protein affects the reaction [Benzene results in increased expression of MDM2 mRNA] (PMID 11896287)
- [Formaldehyde co-treated with Benzene co-treated with Toluene co-treated with Xylenes] results in decreased expression of MIR1187 mRNA (PMID 24733833)
- [Formaldehyde co-treated with Benzene co-treated with Toluene co-treated with Xylenes] results in decreased expression of MIR122 mRNA (PMID 24733833)
- [Formaldehyde co-treated with Benzene co-treated with Toluene co-treated with Xylenes] results in increased expression of MIR125A mRNA (PMID 24733833)
- [Formaldehyde co-treated with Benzene co-treated with Toluene co-treated with Xylenes] results in decreased expression of MIR125B-2 mRNA (PMID 24733833)
- [Formaldehyde co-treated with Benzene co-treated with Toluene co-treated with Xylenes] results in decreased expression of MIR140 mRNA (PMID 24733833)
- [Formaldehyde co-treated with Benzene co-treated with Toluene co-treated with Xylenes] results in decreased expression of MIR142 mRNA (PMID 24733833)
- [Formaldehyde co-treated with Benzene co-treated with Toluene co-treated with Xylenes] results in decreased expression of MIR150 mRNA (PMID 24733833)
- [Formaldehyde co-treated with Benzene co-treated with Toluene co-treated with Xylenes] results in decreased expression of MIR30B mRNA (PMID 24733833)
- [Formaldehyde co-treated with Benzene co-treated with Toluene co-treated with Xylenes] results in decreased expression of MIR3472 mRNA (PMID 24733833)
- [Formaldehyde co-treated with Benzene co-treated with Toluene co-treated with Xylenes] results in decreased expression of MIR34B mRNA (PMID 24733833)
- [Formaldehyde co-treated with Benzene co-treated with Toluene co-treated with Xylenes] results in decreased expression of MIR34C mRNA (PMID 24733833)
- [Formaldehyde co-treated with Benzene co-treated with Toluene co-treated with Xylenes] results in decreased expression of MIR431 mRNA (PMID 24733833)
- [Formaldehyde co-treated with Benzene co-treated with Toluene co-treated with Xylenes] results in decreased expression of MIR99B mRNA (PMID 24733833)
- [Formaldehyde co-treated with Benzene co-treated with Toluene co-treated with Xylenes] results in decreased expression of MIRLET7A-1 mRNA (PMID 24733833)
- TRP53 protein promotes the reaction [Benzene results in decreased expression of MTX2] (PMID 15935813)
- catalase-polyethylene glycol inhibits the reaction [Benzene results in increased expression of MYB protein] (PMID 18281070)
- Benzene results in increased expression of and affects the localization of NFE2L2 protein (PMID 36306860)
- shikonin inhibits the reaction [Benzene results in increased expression of and affects the localization of NFE2L2 protein] (PMID 36306860)
- Benzene metabolite results in decreased activity of [NFKB1 protein binds to RELA protein] (PMID 15894107)
- Buthionine Sulfoximine promotes the reaction [[Benzene co-treated with Toluene] results in increased activity of NQO1 protein] (PMID 20079720)
- Buthionine Sulfoximine promotes the reaction [Benzene results in increased activity of NQO1 protein] (PMID 20079720)
- NQO1 gene mutant form results in increased susceptibility to Benzene (PMID 15935811)
- NQO1 protein affects the susceptibility to Benzene (PMID 12615705)
- [Toluene co-treated with Benzene] results in increased activity of NQO1 protein (PMID 20079720)
- [Formaldehyde co-treated with Benzene co-treated with Toluene co-treated with Xylenes] results in increased expression of NTF3 protein (PMID 22863854)
- Amifostine inhibits the reaction [Benzene results in decreased expression of PCNA protein] (PMID 17661222)
- TRP53 protein affects the reaction [Benzene results in increased expression of PHC1 mRNA] (PMID 12928149)
- TRP53 protein promotes the reaction [Benzene results in increased expression of PHC1] (PMID 15935813)
- TRP53 protein affects the reaction [Benzene results in increased expression of PIK3CD mRNA] (PMID 12928149)
- TRP53 protein promotes the reaction [Benzene results in increased expression of PIK3CD] (PMID 15935813)
- Benzene results in increased expression of and results in increased phosphorylation of PIM1 protein (PMID 19913523)
- catalase-polyethylene glycol inhibits the reaction [Benzene results in increased expression of PIM1 protein] (PMID 18281070)
- TRP53 protein promotes the reaction [Benzene results in increased expression of PLK2] (PMID 15935813)
- PPP2R1A protein affects the susceptibility to Benzene (PMID 30567741)
- Deferoxamine inhibits the reaction [Benzene results in increased expression of PTGS2 mRNA] (PMID 35661779)
- [S-8 fuel co-treated with Benzene co-treated with Toluene co-treated with ethylbenzene co-treated with Xylenes co-treated with pseudocumene co-treated with Naphthalenes co-treated with phenylcyclohexane] results in increased expression of PTGS2 mRNA (PMID 17890764)
- PTHLH gene polymorphism results in increased susceptibility to Benzene (PMID 12807761)
- TRP53 protein promotes the reaction [Benzene results in increased expression of RAB17] (PMID 15935813)
- TRP53 protein affects the reaction [Benzene results in decreased expression of RAD50 mRNA] (PMID 12928149)
- TRP53 protein affects the reaction [Benzene results in decreased expression of RAD51 mRNA] (PMID 12928149)
- Benzene results in increased phosphorylation of and affects the localization of RELA protein (PMID 36306860)
- shikonin inhibits the reaction [Benzene results in increased expression of RELA protein] (PMID 36306860)
- tempol inhibits the reaction [Benzene results in increased phosphorylation of RELA protein] (PMID 30346588)
